# GADD45A
Type: protein
Organism: Homo sapiens
Identifier: P24522
Protein name: Growth arrest and DNA damage-inducible protein GADD45 alpha

Targets:
- GADD45A down-regulates CDK1 by binding; target in CyclinB/CDK1. PMID 10362260
- GADD45A down-regulates the activity of CDK11A by binding. PMID 26885618
- GADD45A down-regulates CyclinB/CDK1 (complex) by binding. PMID 10362260
- GADD45A down-regulates MAPK14 by binding. PMID 15735649, PMID 20626350